# NR2F2
Organism: Homo sapiens
Identifier: P24468
Protein name: COUP transcription factor 2

Regulation collected from pathway and interaction resources:
NR2F6 (Nuclear receptor subfamily 2 group F member 6) activates NR2F2 [HINT, HPRD, IntAct, Lit-BM-17, SPIKE, SignaLink3; PMID 10318855, 33961781, 15604093, 23331499]
NR2F2 (COUP transcription factor 2) activates NR2F2 [DIP, HINT, Lit-BM-17, SignaLink3; PMID 18798693, 23975195, 23345397]
NR3C1 (Glucocorticoid receptor) activates NR2F2 [HPRD, Lit-BM-17, SignaLink3; PMID 14739255, 15265774, 23331499]
RXRA (Retinoic acid receptor RXR-alpha) activates NR2F2 [SPIKE, SignaLink3; PMID 7479078, 23331499, 8119938]
THRA (Thyroid hormone receptor alpha) activates NR2F2 [SPIKE, SignaLink3; PMID 7479078, 23331499, 7750494]
NR2F1 (COUP transcription factor 1) activates NR2F2 [SignaLink3; PMID 10900149, 23331499]
NR4A1 (Nuclear receptor subfamily 4immunitygroup A member 1) activates NR2F2 [SignaLink3; PMID 23331499, 9130711]
PPARG (Peroxisome proliferator-activated receptor gamma) activates NR2F2 [SignaLink3; PMID 10098492, 23331499]
RXRB (Retinoic acid receptor RXR-beta) activates NR2F2 [SIGNOR, SignaLink3; PMID 10900149, 23331499]
GPS2+HDAC3+NCOR1+TBL1XR1+TBL1Y complex activates NR2F2 [SPIKE; PMID 20592862]
HIPK3 (Homeodomain-interacting protein kinase 3) acts on NR2F2 [HPRD, PhosphoPoint, SPIKE; PMID 15231748]
TRIM24 (Transcription intermediary factor 1-alpha) acts on NR2F2 [HPRD, PhosphoPoint; PMID 9115274]
AR (Androgen receptor) regulates transcription of NR2F2 [HTRIdb; PMID 20610535]
ETS1 (Protein C-ets-1) induces transcription of NR2F2 [ExTRI, NTNU.Curated, PAZAR, DoRothEA confidence D; PMID 15541767]
NR3C1 (Glucocorticoid receptor) induces transcription of NR2F2 [SIGNOR; PMID 14739255]
RUNX2 (Runt-related transcription factor 2) represses transcription of NR2F2 [ExTRI, NTNU.Curated; PMID 22493443]
hsa-miR-27b targets the mRNA of NR2F2 [miRTarBase; PMID 27844448]
hsa-miR-302a-3p targets the mRNA of NR2F2 [miRTarBase; PMID 21151097]
Binding partners, no direction known: BCL11A [HPRD, Lit-BM-17; PMID 10744719, 23975195]; HDAC1 [HPRD, SPIKE; PMID 10704340]; TENT5A [HPRD, SPIKE; PMID 15231748, 16713569]

Intercellular roles and location: intracellular, receptor
SignaLink pathways: Nuclear hormone receptor